MIR208B (Homo sapiens): relations recorded in Comparative Toxicogenomics Database

MIR208B is affected by Carbon [PMID 26068961]; benzo[a]pyrene [PMID 27901495]; ethanol [PMID 21878650].